MNXR149530: R06349

Reaction: Gibberellin A9 (MNXM1364193) = 2,3-Dehydro-gibberellin A9 (MNXM1364216)
Not balanced or not checked.
Compounds:
- Gibberellin A9 (MNXM1364193; keggC:C11863), C19H24O4, charge 0, SMILES C=C1C[C@]23C[C@H]1CC[C@H]2[C@@]12CCC[C@](C)(C(=O)O1)[C@H]2[C@@H]3C(=O)O
- 2,3-Dehydro-gibberellin A9 (MNXM1364216; keggC:C11866), C19H22O4, charge 0, SMILES C=C1C[C@]23C[C@H]1CC[C@H]2[C@@]12CC=C[C@](C)(C(=O)O1)[C@H]2[C@@H]3C(=O)O
EC numbers: 1.14.11.-

The same reaction in each source database:
- KEGG R06349: Gibberellin A9 <=> 2,3-Dehydro-gibberellin A9
- ModelSEED rxn04222 (R06349): Gibberellin A9 = 2 H+ + 2,3-Dehydro-gibberellin A9
